RBM48 (Homo sapiens): relations recorded in Comparative Toxicogenomics Database

RBM48 is affected by (-)-epigallocatechin 3-gallate [PMID 35701726]; Copper [PMID 24690739]; N(alpha)-methyl-L-tryptophan [PMID 31054353]; acrylamide [PMID 32763439]; cisplatin [PMID 27392435]; cylindrospermopsin [PMID 24921660]; disulfiram [PMID 24690739]; folic acid [PMID 21867686]; formaldehyde [PMID 20655997, 23649840]; hydrogen peroxide [PMID 18951874]; leflunomide [PMID 28988120]; methyl methanesulfonate [PMID 23649840, 26011545]; methylmercury chloride [PMID 28001369]; ozone [PMID 35430440]; phenylmercury acetate [PMID 26272509]; propanal [PMID 26079696]; sodium arsenite [PMID 34032870]; urethane [PMID 28818685]; valproic acid [PMID 23179753, 25979313].